MNXR102242: Oxalate:Formate antiporter (periplasm)

Reaction: oxalate (MNXM291) [side 1] + formate (MNXM39) [side 2] = oxalate (MNXM291) [side 2] + formate (MNXM39) [side 1]
Mass and charge balanced. Transport between compartments.
Compounds:
- oxalate (MNXM291; chebi:30623), C2O4, charge -2, SMILES O=C([O-])C(=O)[O-]
- formate (MNXM39; chebi:15740), CHO2, charge -1, SMILES [H]C(=O)[O-]

The same reaction in each source database:
- BiGG OXFOt4pp (Oxalate:Formate antiporter (periplasm)): Oxalate [cytosol] + Formate [periplasm] = Formate [cytosol] + Oxalate [periplasm]
- MetaCyc TRANS-RXN-213 (oxalate:formate antiporter): formate [inside] + oxalate [outside] => formate [outside] + oxalate [inside]
- Rhea 72271: oxalate(in) + formate(out) = oxalate(out) + formate(in)
- ModelSEED rxn27362 (TRANS-RXN-213.ce; oxalate:formate antiporter): Formate [inside] + Oxalate [outside] = Formate [outside] + Oxalate [inside]
